Regulator: F12
Type: protein
Organism: Homo sapiens
Identifier: P00748
Protein name: Coagulation factor XII

Targets:
F12 up-regulates the activity of GPIb-IX-V complex (complex) by binding. PMID 25297919
F12 up-regulates the activity of F11 by cleavage. PMID 8427954
F12 up-regulates the activity of KLKB1 by cleavage at Arg390. PMID 28966616